# rpsMKD-rpoA-rplQ

Organism: Escherichia coli K-12 MG1655
Source: RegulonDB 14.5
Location: 3439616-3442471, reverse strand
Promoter sequences: the transcription start is the capital letter

Genes in order:
1. rpsM (b3298): 30S ribosomal subunit protein S13
2. rpsK (b3297): 30S ribosomal subunit protein S11
3. rpsD (b3296): 30S ribosomal subunit protein S4
4. rpoA (b3295): RNA polymerase subunit α
5. rplQ (b3294): 50S ribosomal subunit protein L17

Transcription units:
- rpsM, rpsK, rpsD, rpoA, rplQ, from promoter rpsMp1, start -24 from rpsM, sequence tgtatgtctgtgcgtttccatttgagtatcctgaaaacgggcttttcagcatggaacgtaCatattaaatagtaggagtgc; ends at a mapped terminator. Weak evidence, PMID 1108010.
- rpsM, rpsK, rpsD, rpoA, rplQ, from promoter rpsMp2 (sigma70), start -94 from rpsM, sequence aaggctgattttttcgcatatttttcttgcaaagttgggttgagctggctagattagccaGccaatcttttgtatgtctgt; repressed by DksA-ppGpp; ends at a mapped terminator. Strong evidence, PMID 1108010, 6154696, 6379605.
